G2e3 (MGI:MGI:2444298)
Organism: Mus musculus
Type: Gene Ontology causal activity model

Annotated activities:
- G2e3 acts causally upstream of or within protein polyubiquitination [direct assay: PMID 18511420]
- G2e3 acts causally upstream of or within negative regulation of intrinsic apoptotic signaling pathway [mutant phenotype: PMID 18511420]
- G2e3 acts causally upstream of or within blastocyst development (results in development of embryo) [mutant phenotype: PMID 18511420]
- G2e3 has ubiquitin protein ligase activity [direct assay: PMID 18511420]